Nocodazole
Homo sapiens, Comparative Toxicogenomics Database, MeSH D015739

Nocodazole results in increased phosphorylation of protein:
- JUN, MAPK8, MAPK9 (PMID 12221076)
- BCL2 (PMID 15907805)
- BUB1 (PMID 21670593)
- MYT1 (PMID 16611024)
- QRICH1 (PMID 17510977)

Nocodazole results in decreased expression of protein:
- NANOG, POU5F1 (PMID 21559451)
- ABCC2 (PMID 10691972)
- CHEK1 (PMID 26914363)
- MAPT (PMID 16930453)
- NOTCH1 (PMID 31597699)

Nocodazole results in increased expression of protein:
- CCL2, CXCL8, VEGFA (PMID 20116850)
- CCAR1 (PMID 21903591)
- CCNB1 (PMID 21670593)
- TP53 (PMID 21559451)

Nocodazole analog results in increased expression of protein:
- BAX, CCNB1, CDK1, TP53 (PMID 28412508)

Nocodazole analog results in increased cleavage of protein:
- CASP8, CASP9, PARP1 (PMID 28412508)

Nocodazole results in decreased expression of mRNA:
- ABCC2 (PMID 10691972)
- HAMP (PMID 25633564)

Nocodazole results in increased expression of mRNA:
- ABCC3 (PMID 10691972)
- ACTA2 (PMID 31170432)

Nocodazole analog results in decreased expression of protein:
- BCL2, CASP3 (PMID 28412508)

Nocodazole results in increased cleavage of protein:
- CASP3 (PMID 21903591)
- PARP1 (PMID 15907805)

Nocodazole affects the localization of protein:
- CFTR (PMID 15994425)
- OPTN (PMID 25096716)

Nocodazole results in increased expression of protein modified form:
- H2AX (PMID 26914363)
- IL6R (PMID 20116850)

Nocodazole results in decreased activity of protein:
- AHR (PMID 16611024)

Nocodazole results in decreased localization of protein:
- AR (PMID 20807808)

Nocodazole affects the phosphorylation of protein:
- NPM1 (PMID 15190079)

Nocodazole results in decreased phosphorylation of protein:
- PLK1 (PMID 31597699)

Interactions in context:
- 4-(5-benzo(1,3)dioxol-5-yl-4-pyridin-2-yl-1H-imidazol-2-yl)benzamide inhibits the reaction [Nocodazole results in increased expression of ACTA2 mRNA] (PMID 31170432)
- Nocodazole promotes the reaction [CCAR1 protein binds to ANAPC2 protein] (PMID 21903591)
- Nocodazole inhibits the reaction [Dihydrotestosterone results in increased localization of AR protein] (PMID 20807808)
- Doxorubicin inhibits the reaction [Nocodazole inhibits the reaction [Hydroxyurea results in increased phosphorylation of ATM protein]] (PMID 31597699)
- Nocodazole inhibits the reaction [Hydroxyurea results in increased phosphorylation of ATM protein] (PMID 31597699)
- Nocodazole inhibits the reaction [Copper affects the localization of ATP7B protein] (PMID 10982773)
- [benzyloxycarbonylleucyl-leucyl-leucine aldehyde co-treated with Nocodazole] results in increased expression of and results in increased phosphorylation of AURKA protein (PMID 24976383)
- [bisphenol A analog co-treated with Nocodazole] results in decreased expression of AURKA protein (PMID 35041905)
- [bisphenol A co-treated with Nocodazole] results in decreased expression of AURKA protein (PMID 35041905)
- MLN8054 inhibits the reaction [[benzyloxycarbonylleucyl-leucyl-leucine aldehyde co-treated with Nocodazole] results in increased phosphorylation of AURKA protein] (PMID 24976383)
- 4-(4-(N-benzoylamino)anilino)-6-methoxy-7-(3-(1-morpholino)propoxy)quinazoline inhibits the reaction [[benzyloxycarbonylleucyl-leucyl-leucine aldehyde co-treated with Nocodazole] results in increased phosphorylation of AURKB protein] (PMID 24976383)
- [benzyloxycarbonylleucyl-leucyl-leucine aldehyde co-treated with Nocodazole] results in increased phosphorylation of AURKB protein (PMID 24976383)
- TYMP inhibits the reaction [Nocodazole results in increased phosphorylation of BCL2 protein] (PMID 15907805)
- Nocodazole affects the reaction [BIRC5 protein affects the susceptibility to Melphalan] (PMID 16373717)
- chromium hexavalent ion inhibits the reaction [Nocodazole results in increased phosphorylation of BUB1 protein] (PMID 21670593)
- [Nocodazole co-treated with Caffeine] results in increased expression of BUB1 protein modified form (PMID 21670593)
- Caffeine promotes the reaction [[Doxorubicin co-treated with Nocodazole co-treated with Hydroxyurea] results in increased cleavage of CASP3 protein] (PMID 31597699)
- [Doxorubicin co-treated with Nocodazole co-treated with Hydroxyurea] results in increased cleavage of CASP3 protein (PMID 31597699)
- [Nocodazole co-treated with Hydroxyurea] results in increased cleavage of CASP3 protein (PMID 31597699)
- NOTCH1 protein mutant form inhibits the reaction [Caffeine promotes the reaction [[Doxorubicin co-treated with Nocodazole co-treated with Hydroxyurea] results in increased cleavage of CASP3 protein]] (PMID 31597699)
- Caspase Inhibitors inhibits the reaction [Nocodazole analog results in increased expression of CASP8 protein modified form] (PMID 28412508)
- Nocodazole inhibits the reaction [sodium arsenite affects the localization of CCAR1 protein] (PMID 19073175)
- [Nocodazole co-treated with chromium hexavalent ion] results in decreased expression of and results in decreased phosphorylation of CDT1 protein (PMID 21670593)
- Nocodazole inhibits the reaction [kaempferol results in increased secretion of CSF2 protein] (PMID 18346843)
- Nocodazole inhibits the reaction [Quercetin results in increased secretion of CSF2 protein] (PMID 18346843)
- Nocodazole inhibits the reaction [Tetrachlorodibenzodioxin results in increased activity of CYP1A1 protein] (PMID 16611024)
- Nocodazole inhibits the reaction [Tetrachlorodibenzodioxin results in increased expression of CYP1A1 mRNA] (PMID 16611024)
- Nocodazole inhibits the reaction [Tetrachlorodibenzodioxin results in increased expression of CYP1A1 protein] (PMID 16611024)
- Nocodazole inhibits the reaction [EGF protein results in increased expression of PSA mRNA] (PMID 20807808)
- [TYMP co-treated with Nocodazole] results in decreased expression of FASLG mRNA (PMID 15907805)
- [TYMP co-treated with Nocodazole] results in decreased expression of FASLG protein (PMID 15907805)
- [Nocodazole co-treated with chromium hexavalent ion] results in decreased expression of FBXO5 protein (PMID 21670593)
- [Nocodazole co-treated with chromium hexavalent ion] results in increased ubiquitination of GMNN protein (PMID 21670593)
- TP53 protein affects the reaction [Nocodazole results in increased phosphorylation of JUN protein] (PMID 12221076)
- Nocodazole inhibits the reaction [Dihydrotestosterone results in increased expression of KLK3 mRNA] (PMID 20807808)
- LCMT1 results in decreased susceptibility to Nocodazole (PMID 17724024)
- 2-(2-amino-3-methoxyphenyl)-4H-1-benzopyran-4-one inhibits the reaction [Nocodazole results in increased phosphorylation of and results in increased activity of MAPK1 protein] (PMID 15907805)
- Nocodazole results in increased phosphorylation of and results in increased activity of MAPK1 protein (PMID 15907805)
- TYMP affects the reaction [Nocodazole results in increased phosphorylation of and results in increased activity of MAPK1 protein] (PMID 15907805)
- U 0126 inhibits the reaction [Nocodazole results in increased phosphorylation of and results in increased activity of MAPK1 protein] (PMID 15907805)
- 2-(2-amino-3-methoxyphenyl)-4H-1-benzopyran-4-one inhibits the reaction [Nocodazole results in increased phosphorylation of and results in increased activity of MAPK3 protein] (PMID 15907805)
- Nocodazole results in increased phosphorylation of and results in increased activity of MAPK3 protein (PMID 15907805)
- TYMP affects the reaction [Nocodazole results in increased phosphorylation of and results in increased activity of MAPK3 protein] (PMID 15907805)
- U 0126 inhibits the reaction [Nocodazole results in increased phosphorylation of and results in increased activity of MAPK3 protein] (PMID 15907805)
- TP53 protein affects the reaction [Nocodazole results in increased phosphorylation of MAPK8 protein] (PMID 12221076)
- TP53 protein affects the reaction [Nocodazole results in increased phosphorylation of MAPK9 protein] (PMID 12221076)
- BI 2536 inhibits the reaction [Nocodazole results in decreased expression of NOTCH1 protein] (PMID 31597699)
- Doxorubicin inhibits the reaction [Nocodazole promotes the reaction [Hydroxyurea results in decreased expression of NOTCH1 protein]] (PMID 31597699)
- Nocodazole promotes the reaction [Hydroxyurea results in decreased expression of NOTCH1 protein] (PMID 31597699)
- Nocodazole inhibits the reaction [NPC1 protein results in increased secretion of Daunorubicin] (PMID 16174794)
- Nocodazole inhibits the reaction [pregna-4,17-diene-3,16-dione results in decreased activity of NR1H4 protein] (PMID 25257666)
- TYMP inhibits the reaction [Nocodazole results in increased cleavage of PARP1 protein] (PMID 15907805)
- Doxorubicin affects the reaction [[Hydroxyurea co-treated with Nocodazole] affects the expression of and affects the phosphorylation of PLK1 protein] (PMID 31597699)
- [Hydroxyurea co-treated with Nocodazole] affects the expression of and affects the phosphorylation of PLK1 protein (PMID 31597699)
- PPP2R2A results in decreased susceptibility to Nocodazole (PMID 17724024)
- Genistein inhibits the reaction [Nocodazole results in increased phosphorylation of QRICH1 protein] (PMID 17510977)
- Nocodazole results in increased phosphorylation of [SUMO1 protein binds to RANGAP1 protein] (PMID 21646468)
- Nocodazole inhibits the reaction [SLC22A2 protein results in increased uptake of 4-(4-dimethylaminostyryl)-1-methylpyridinium] (PMID 21599003)

Effects on cell and tissue processes:
- Nocodazole results in increased apoptotic nuclear changes, in Neural Stem Cells, Cell Line, Tumor (PMID 26124276)
- [acetyl-aspartyl-glutamyl-valyl-aspartal results in decreased activity of CASP3 protein] inhibits the reaction [Nocodazole results in increased apoptotic process], in Leukocytes, Mononuclear (PMID 15817572)
- CASP8 protein affects the reaction [Nocodazole results in increased apoptotic process], in Leukocytes, Mononuclear (PMID 15817572)
- CASP9 protein affects the reaction [Nocodazole results in increased apoptotic process], in Leukocytes, Mononuclear (PMID 15817572)
- [Doxorubicin co-treated with Nocodazole co-treated with Hydroxyurea] affects apoptotic process, in HaCaT Cells, Cell Line, Transformed (PMID 31597699)
- Genistein inhibits the reaction [Nocodazole results in increased apoptotic process], in Jurkat Cells (PMID 15907805)
- MAPK8 protein affects the reaction [Nocodazole results in increased apoptotic process], in Cell Line, Tumor (PMID 12221076)
- MAPK9 protein affects the reaction [Nocodazole results in increased apoptotic process], in Cell Line, Tumor (PMID 12221076)
- [Nocodazole co-treated with Hydroxyurea] affects apoptotic process, in HaCaT Cells, Cell Line, Transformed (PMID 31597699)
- Nocodazole inhibits the reaction [[Cisplatin co-treated with 7-hydroxystaurosporine] results in increased apoptotic process], in Breast, Cell Line, Tumor (PMID 10571245)
- Nocodazole results in increased apoptotic process, in Jurkat Cells (PMID 15907805)
- Nocodazole results in increased apoptotic process, in HL-60 Cells (PMID 15907805)
- Nocodazole results in increased apoptotic process, in Colon, Cell Line, Tumor (PMID 15907805)
- Nocodazole results in increased apoptotic process, in HT29 Cells (PMID 10413674, 18451153)
- Nocodazole results in increased apoptotic process, in Cell Line, Tumor (PMID 12221076, 12897130)
- Nocodazole results in increased apoptotic process, in Leukocytes, Mononuclear (PMID 15817572)
- Nocodazole results in increased apoptotic process, in Breast, Cell Line, Tumor (PMID 15817572, 18451153)
- Nocodazole results in increased apoptotic process, in Embryonic Stem Cells, Cell Line (PMID 21559451)
- Nocodazole results in increased apoptotic process, in HeLa Cells (PMID 18451153)
- Nocodazole results in increased apoptotic process, in HCT116 Cells (PMID 18451153)
- Nocodazole results in increased apoptotic process, in Lung, Cell Line, Tumor (PMID 18451153)
- Nocodazole results in increased apoptotic process, in Ovary, Cell Line, Tumor (PMID 18451153)
- Nocodazole results in increased apoptotic process, in Prostate, Cell Line, Tumor (PMID 18451153)
- Nocodazole results in increased apoptotic process, in Bone and Bones, Cell Line, Tumor (PMID 18451153)
- Nocodazole results in increased apoptotic process, in Retina, Epithelial Cells, Cells, Cultured (PMID 18451153)
- Nocodazole results in increased apoptotic process, in Lung, Epithelial Cells, Cell Line, Tumor (PMID 21916509)
- PLK2 protein affects the reaction [Nocodazole results in increased apoptotic process], in Cell Line, Tumor (PMID 12897130)
- pyrazolanthrone promotes the reaction [Nocodazole results in increased apoptotic process], in Cell Line, Tumor (PMID 12221076)
- Staurosporine inhibits the reaction [Nocodazole results in increased apoptotic process], in Jurkat Cells (PMID 15907805)
- Staurosporine promotes the reaction [TYMP inhibits the reaction [Nocodazole results in increased apoptotic process]], in Jurkat Cells (PMID 15907805)
- TP53 protein affects the reaction [Nocodazole results in increased apoptotic process], in Cell Line, Tumor (PMID 12897130)
- TYMP inhibits the reaction [Nocodazole results in increased apoptotic process], in Jurkat Cells (PMID 15907805)
- TYMP inhibits the reaction [Nocodazole results in increased apoptotic process], in HL-60 Cells (PMID 15907805)
- TYMP inhibits the reaction [Nocodazole results in increased apoptotic process], in Colon, Cell Line, Tumor (PMID 15907805)
- fumonisin B1 inhibits the reaction [Nocodazole results in decreased cell cycle], in Fibroblasts, Cell Line (PMID 9716505)
- Nocodazole inhibits the reaction [7-hydroxystaurosporine inhibits the reaction [Cisplatin results in decreased cell cycle]], in Breast, Cell Line, Tumor (PMID 10571245)
- Nocodazole results in decreased cell cycle, in Fibroblasts, Cell Line (PMID 9716505)
- Nocodazole results in decreased cell cycle, in HeLa Cells (PMID 10736189, 15190079, 18451153)
- Nocodazole results in decreased cell cycle, in Cell Line, Tumor (PMID 10736189)
- Nocodazole results in decreased cell cycle, in Embryonic Stem Cells, Cell Line (PMID 21559451)
- Nocodazole results in decreased cell cycle, in Foreskin, Keratinocytes, Cells, Cultured (PMID 10918584)
- Nocodazole results in decreased cell cycle, in HCT116 Cells (PMID 18451153)
- Nocodazole results in decreased cell cycle, in HT29 Cells (PMID 18451153)
- Nocodazole results in decreased cell cycle, in Lung, Cell Line, Tumor (PMID 18451153)
- Nocodazole results in decreased cell cycle, in Breast, Cell Line, Tumor (PMID 18451153)
- Nocodazole results in decreased cell cycle, in Ovary, Cell Line, Tumor (PMID 18451153)
- Nocodazole results in decreased cell cycle, in Prostate, Cell Line, Tumor (PMID 18451153)
- Nocodazole results in decreased cell cycle, in Bone and Bones, Cell Line, Tumor (PMID 18451153)
- Nocodazole results in decreased cell cycle, in Retina, Epithelial Cells, Cells, Cultured (PMID 18451153)
- Nocodazole inhibits the reaction [Cadmium Compounds results in increased cell death], in Colon, Epithelial Cells, Cell Line, Tumor (PMID 24518829)
- Nocodazole results in increased cell death, in Thorax, Cell Line, Tumor (PMID 24518598)
- Nocodazole results in increased cell death, in Lung, Cell Line, Tumor (PMID 24518598)
- Nocodazole results in increased cell death, in HeLa Cells (PMID 24748653)
- Nocodazole results in increased cell differentiation, in HT29 Cells (PMID 10413674)
- Nocodazole results in increased cell differentiation, in Foreskin, Keratinocytes, Cells, Cultured (PMID 10918584)
- Nocodazole results in decreased cell population proliferation, in Embryonic Stem Cells, Cell Line (PMID 21559451)
- Nocodazole results in decreased cell population proliferation, in Myeloid Cells, Cell Line, Tumor (PMID 20116850)
- Nocodazole inhibits the reaction [[Hydroxyurea affects mitotic cell cycle process] which results in increased G1/S transition of mitotic cell cycle], in HaCaT Cells, Cell Line, Transformed (PMID 31597699)
- [Nocodazole inhibits the reaction [[Hydroxyurea affects mitotic cell cycle process] which results in increased G1/S transition of mitotic cell cycle]] which results in decreased expression of NOTCH1 protein, in HaCaT Cells, Cell Line, Transformed (PMID 31597699)
- [Nocodazole inhibits the reaction [[Hydroxyurea affects mitotic cell cycle process] which results in increased G1/S transition of mitotic cell cycle]] which results in increased phosphorylation of PLK1 protein, in HaCaT Cells, Cell Line, Transformed (PMID 31597699)
- Nocodazole analog results in decreased G2/M transition of mitotic cell cycle, in HeLa Cells (PMID 28412508)
- Nocodazole analog results in decreased G2/M transition of mitotic cell cycle, in MCF-7 Cells (PMID 28412508)
- Nocodazole results in decreased G2/M transition of mitotic cell cycle, in HeLa Cells (PMID 28412508)
- Nocodazole results in decreased G2/M transition of mitotic cell cycle, in MCF-7 Cells (PMID 28412508)
- intybin promotes the reaction [Nocodazole inhibits the reaction [TNF protein results in increased heterotypic cell-cell adhesion]], in Aorta, Endothelial Cells, Cells, Cultured (PMID 33684389)
- Nocodazole inhibits the reaction [TNF protein results in increased heterotypic cell-cell adhesion], in Aorta, Endothelial Cells, Cells, Cultured (PMID 33684389)
- Nocodazole promotes the reaction [intybin inhibits the reaction [TNF protein results in increased heterotypic cell-cell adhesion]], in Aorta, Endothelial Cells, Cells, Cultured (PMID 33684389)
- Nocodazole results in decreased histone H3-K9 acetylation, in Bone and Bones, Cell Line, Tumor (PMID 21972037)
- Nocodazole affects import into cell, in Kidney Tubules, Proximal, Epithelial Cells, Cell Line, Transformed (PMID 39332791)
- [Nocodazole affects import into cell] which results in decreased uptake of bismuth nitrate, in Kidney Tubules, Proximal, Epithelial Cells, Cell Line, Transformed (PMID 39332791)
- [Nocodazole affects import into cell] which results in decreased uptake of bismuth tripotassium dicitrate, in Kidney Tubules, Proximal, Epithelial Cells, Cell Line, Transformed (PMID 39332791)
- [Nocodazole affects response to bismuth] which affects import into cell, in Kidney Tubules, Proximal, Epithelial Cells, Cell Line, Transformed (PMID 39332791)
- [[Nocodazole affects response to bismuth] which affects import into cell] which results in decreased uptake of bismuth nitrate, in Kidney Tubules, Proximal, Epithelial Cells, Cell Line, Transformed (PMID 39332791)
- [[Nocodazole affects response to bismuth] which affects import into cell] which results in decreased uptake of bismuth tripotassium dicitrate, in Kidney Tubules, Proximal, Epithelial Cells, Cell Line, Transformed (PMID 39332791)
- Nocodazole results in decreased leukocyte chemotaxis, in Neutrophils (PMID 443050)
- Nocodazole affects microtubule cytoskeleton organization, in HeLa Cells (PMID 24748653)
- Nocodazole analog results in increased microtubule depolymerization, in HeLa Cells (PMID 28412508)
- Nocodazole analog results in increased microtubule depolymerization, in MCF-7 Cells (PMID 28412508)
- Nocodazole results in increased microtubule depolymerization, in HeLa Cells (PMID 28412508)
- Nocodazole results in increased microtubule depolymerization, in MCF-7 Cells (PMID 28412508)
- Nocodazole results in increased microtubule depolymerization, in Kidney, Podocytes, Cell Line, Transformed (PMID 25096716)
- [Nocodazole results in increased microtubule depolymerization] which affects the localization of OPTN protein, in Kidney, Podocytes, Cell Line, Transformed (PMID 25096716)
- Nocodazole results in decreased mitotic cell cycle, in HeLa Cells (PMID 11479202)
- Tetrachlorodibenzodioxin inhibits the reaction [Nocodazole results in decreased mitotic cell cycle], in HeLa Cells (PMID 11479202)
- Caffeine inhibits the reaction [[[Nocodazole co-treated with Hydroxyurea co-treated with Doxorubicin] affects mitotic cell cycle process] which results in increased mitotic G2 phase], in HaCaT Cells, Cell Line, Transformed (PMID 31597699)
- [Caffeine inhibits the reaction [[[Nocodazole co-treated with Hydroxyurea co-treated with Doxorubicin] affects mitotic cell cycle process] which results in increased mitotic G2 phase]] which results in decreased expression of NOTCH1 protein, in HaCaT Cells, Cell Line, Transformed (PMID 31597699)
- [Caffeine inhibits the reaction [[[Nocodazole co-treated with Hydroxyurea co-treated with Doxorubicin] affects mitotic cell cycle process] which results in increased mitotic G2 phase]] which results in increased phosphorylation of PLK1 protein, in HaCaT Cells, Cell Line, Transformed (PMID 31597699)
- [Nocodazole co-treated with Hydroxyurea co-treated with Doxorubicin] affects mitotic cell cycle process, in HaCaT Cells, Cell Line, Transformed (PMID 31597699)
- [[Nocodazole co-treated with Hydroxyurea co-treated with Doxorubicin] affects mitotic cell cycle process] which results in increased mitotic G2 phase, in HaCaT Cells, Cell Line, Transformed (PMID 31597699)
- [[[Nocodazole co-treated with Hydroxyurea co-treated with Doxorubicin] affects mitotic cell cycle process] which results in increased mitotic G2 phase] which results in decreased phosphorylation of PLK1 protein, in HaCaT Cells, Cell Line, Transformed (PMID 31597699)
- [[[Nocodazole co-treated with Hydroxyurea co-treated with Doxorubicin] affects mitotic cell cycle process] which results in increased mitotic G2 phase] which results in increased expression of NOTCH1 protein, in HaCaT Cells, Cell Line, Transformed (PMID 31597699)
- Nocodazole affects mitotic metaphase, in HCT116 Cells (PMID 36384894)
- Nocodazole affects mitotic sister chromatid separation, in HCT116 Cells (PMID 36384894)
- Nocodazole results in increased mitotic sister chromatid separation, in Colon, Cell Line (PMID 36384894)
- Nocodazole results in increased negative regulation of cell cycle, in A549 Cells (PMID 38258067)
- Nocodazole results in increased negative regulation of G2/M transition of mitotic cell cycle, in Ovary, Epithelial Cells, Cell Line, Tumor (PMID 28811376)
- Nocodazole results in increased negative regulation of G2/M transition of mitotic cell cycle, in A549 Cells (PMID 31170432)
- Nocodazole results in increased negative regulation of G2/M transition of mitotic cell cycle, in HT29 Cells (PMID 34635930)
- Caspase Inhibitors inhibits the reaction [Nocodazole analog results in increased negative regulation of mitotic cell cycle], in MCF-7 Cells (PMID 28412508)
- Nocodazole results in decreased negative regulation of mitotic cell cycle, in Blood, Cell Line, Tumor (PMID 1581893)
- Nocodazole results in increased negative regulation of mitotic cell cycle, in HeLa Cells (PMID 22890557, 24748653)
- Nocodazole results in increased negative regulation of mitotic cell cycle, in HT29 Cells (PMID 28818686)
- Nocodazole results in increased positive regulation of cell death, in Hepatocytes, Cell Line, Tumor (PMID 25633564)
- Nocodazole results in increased positive regulation of cell death, in Pancreas, Cell Line, Tumor (PMID 25189999)
- Nocodazole results in increased positive regulation of cell death, in Neural Stem Cells, Cell Line, Tumor (PMID 26124276)
- Nocodazole analog results in decreased positive regulation of cell population proliferation, in HeLa Cells (PMID 28412508)
- Nocodazole analog results in decreased positive regulation of cell population proliferation, in MCF-7 Cells (PMID 28412508)
- Nocodazole analog results in decreased positive regulation of cell population proliferation, in Mouth, Cell Line, Tumor (PMID 28412508)
- Nocodazole analog results in decreased positive regulation of cell population proliferation, in Mesenchymal Stem Cells, Cell Line, Tumor (PMID 28412508)
- Nocodazole analog results in decreased positive regulation of cell population proliferation, in Stomach, Cell Line, Tumor (PMID 28412508)
- Nocodazole analog results in decreased positive regulation of cell population proliferation, in Lung, Cell Line, Tumor (PMID 28412508)
- Nocodazole analog results in decreased positive regulation of cell population proliferation, in Prostate, Cell Line, Tumor (PMID 28412508)
- Nocodazole analog results in decreased positive regulation of cell population proliferation, in Liver, Cell Line (PMID 28412508)
- Nocodazole results in decreased positive regulation of cell population proliferation, in HeLa Cells (PMID 28412508)
- Nocodazole results in decreased positive regulation of cell population proliferation, in MCF-7 Cells (PMID 28412508)
- Nocodazole analog results in increased positive regulation of intrinsic apoptotic signaling pathway, in HeLa Cells (PMID 28412508)
- Nocodazole results in increased positive regulation of microtubule polymerization, in Colon, Cell Line, Tumor (PMID 24976383)
- Nocodazole analog results in decreased positive regulation of mitochondrial membrane potential, in HeLa Cells (PMID 28412508)
- Nocodazole analog results in decreased positive regulation of mitochondrial membrane potential, in MCF-7 Cells (PMID 28412508)
- Nocodazole results in decreased positive regulation of mitochondrial membrane potential, in HeLa Cells (PMID 28412508)
- Nocodazole results in decreased positive regulation of mitochondrial membrane potential, in MCF-7 Cells (PMID 28412508)
- Nocodazole analog results in increased positive regulation of release of cytochrome c from mitochondria, in HeLa Cells (PMID 28412508)
- Nocodazole analog results in increased positive regulation of release of cytochrome c from mitochondria, in MCF-7 Cells (PMID 28412508)
- Nocodazole results in increased positive regulation of release of cytochrome c from mitochondria, in HeLa Cells (PMID 28412508)
- Nocodazole results in increased positive regulation of release of cytochrome c from mitochondria, in MCF-7 Cells (PMID 28412508)
- Nocodazole results in increased regulation of cell size, in Foreskin, Keratinocytes, Cells, Cultured (PMID 10918584)
- Nocodazole affects response to bismuth, in Kidney Tubules, Proximal, Epithelial Cells, Cell Line, Transformed (PMID 39332791)
- [Nocodazole affects response to bismuth] which results in decreased uptake of bismuth nitrate, in Kidney Tubules, Proximal, Epithelial Cells, Cell Line, Transformed (PMID 39332791)
- [Nocodazole affects response to bismuth] which results in decreased uptake of bismuth tripotassium dicitrate, in Kidney Tubules, Proximal, Epithelial Cells, Cell Line, Transformed (PMID 39332791)
- Nocodazole affects the reaction [sodium arsenite results in increased stress granule assembly], in Bone and Bones, Cell Line, Tumor (PMID 39387926)
- [Nocodazole co-treated with pentabromopseudilin] inhibits the reaction [sodium arsenite results in increased stress granule assembly], in Bone and Bones, Cell Line, Tumor (PMID 39387926)
- Nocodazole results in decreased tubulin complex assembly, in Blood, Cell Line, Tumor (PMID 21646468)
- Nocodazole results in decreased tubulin complex assembly, in Prostate, Cell Line, Tumor (PMID 30885713)
